IMP biosynthesis via de novo pathway in Methanocaldococcus jannaschii (strain ATCC 43067 / DSM 2661 / JAL-1 / JCM 10045 / NBRC 100440) (Methanococcus jannaschii)

Class: Purine metabolism

Sub-pathway: N(1)-(5-phospho-D-ribosyl)glycinamide from 5-phospho-alpha-D-ribose 1-diphosphate
Step 1 of 2: Amidophosphoribosyltransferase, gene purF (MJ0204), UniProt Q57657, EC 2.4.2.14
  5-phospho-beta-D-ribosylamine + L-glutamate + diphosphate = 5-phospho-alpha-D-ribose 1-diphosphate + L-glutamine + H2O [RHEA:14905]
  Cofactors: Mg(2+), [4Fe-4S] cluster
  Evidence for the pathway: by sequence model
Step 2 of 2: Phosphoribosylamine--glycine ligase, gene purD (MJ0937), UniProt Q58347, EC 6.3.4.13
  5-phospho-beta-D-ribosylamine + glycine + ATP = N(1)-(5-phospho-beta-D-ribosyl)glycinamide + ADP + phosphate + H(+) [RHEA:17453]
  Cofactors: Mg(2+), Mn(2+)
  Evidence for the pathway: by sequence model

Sub-pathway: N(2)-formyl-N(1)-(5-phospho-D-ribosyl)glycinamide from N(1)-(5-phospho-D-ribosyl)glycinamide (formate route)
Step 1 of 1: Formate-dependent phosphoribosylglycinamide formyltransferase, gene purT (MJ1486), UniProt Q58881, EC 6.3.1.21
  N(1)-(5-phospho-beta-D-ribosyl)glycinamide + formate + ATP => N(2)-formyl-N(1)-(5-phospho-beta-D-ribosyl)glycinamide + ADP + phosphate + H(+) [RHEA:24829]
  Function: Involved in the de novo purine biosynthesis. Catalyzes the transfer of formate to 5-phospho-ribosyl-glycinamide (GAR), producing 5-phospho-ribosyl-N-formylglycinamide (FGAR). Formate is provided by PurU via hydrolysis of 10-formyl-tetrahydrofolate.
  Evidence for the pathway: by sequence model

Sub-pathway: 5-amino-1-(5-phospho-D-ribosyl)imidazole from N(2)-formyl-N(1)-(5-phospho-D-ribosyl)glycinamide
Step 1 of 2: Phosphoribosylformylglycinamidine synthase subunit PurL, gene purL (MJ1264), UniProt Q58660, EC 6.3.5.3
  N(2)-formyl-N(1)-(5-phospho-beta-D-ribosyl)glycinamide + L-glutamine + ATP + H2O = 2-formamido-N(1)-(5-O-phospho-beta-D-ribosyl)acetamidine + L-glutamate + ADP + phosphate + H(+) [RHEA:17129]
  Location: Cytoplasm
  Evidence for the pathway: by sequence model
Step 1 of 2: Phosphoribosylformylglycinamidine synthase subunit PurQ, gene purQ (MJ1648), UniProt Q59042, EC 6.3.5.3, 3.5.1.2
  N(2)-formyl-N(1)-(5-phospho-beta-D-ribosyl)glycinamide + L-glutamine + ATP + H2O = 2-formamido-N(1)-(5-O-phospho-beta-D-ribosyl)acetamidine + L-glutamate + ADP + phosphate + H(+) [RHEA:17129]
  L-glutamine + H2O = L-glutamate + NH4(+) [RHEA:15889]
  Location: Cytoplasm
  Evidence for the pathway: by sequence model
Step 1 of 2: Phosphoribosylformylglycinamidine synthase subunit PurS, gene purS (MJ1593), UniProt Q58988, EC 6.3.5.3
  N(2)-formyl-N(1)-(5-phospho-beta-D-ribosyl)glycinamide + L-glutamine + ATP + H2O = 2-formamido-N(1)-(5-O-phospho-beta-D-ribosyl)acetamidine + L-glutamate + ADP + phosphate + H(+) [RHEA:17129]
  Location: Cytoplasm
  Evidence for the pathway: by sequence model
Step 2 of 2: Phosphoribosylformylglycinamidine cyclo-ligase, gene purM (MJ0203), UniProt Q57656, EC 6.3.3.1
  2-formamido-N(1)-(5-O-phospho-beta-D-ribosyl)acetamidine + ATP = 5-amino-1-(5-phospho-beta-D-ribosyl)imidazole + ADP + phosphate + H(+) [RHEA:23032]
  Location: Cytoplasm

Sub-pathway: 5-amino-1-(5-phospho-D-ribosyl)imidazole-4-carboxylate from 5-amino-1-(5-phospho-D-ribosyl)imidazole (N5-CAIR route)
Step 2 of 2: N5-carboxyaminoimidazole ribonucleotide mutase, gene purE (MJ0616), UniProt Q58033, EC 5.4.99.18
  5-carboxyamino-1-(5-phospho-D-ribosyl)imidazole + H(+) = 5-amino-1-(5-phospho-D-ribosyl)imidazole-4-carboxylate [RHEA:13193]
  Function: Catalyzes the conversion of N5-carboxyaminoimidazole ribonucleotide (N5-CAIR) to 4-carboxy-5-aminoimidazole ribonucleotide (CAIR).
  Evidence for the pathway: by sequence model

Sub-pathway: 5-amino-1-(5-phospho-D-ribosyl)imidazole-4-carboxamide from 5-amino-1-(5-phospho-D-ribosyl)imidazole-4-carboxylate
Step 1 of 2: Phosphoribosylaminoimidazole-succinocarboxamide synthase, gene purC (MJ1592), UniProt Q58987, EC 6.3.2.6
  5-amino-1-(5-phospho-D-ribosyl)imidazole-4-carboxylate + L-aspartate + ATP = (2S)-2-[5-amino-1-(5-phospho-beta-D-ribosyl)imidazole-4-carboxamido]succinate + ADP + phosphate + 2 H(+) [RHEA:22628]
Step 2 of 2: Adenylosuccinate lyase, gene purB (MJ0929), UniProt Q58339, EC 4.3.2.2
  N(6)-(1,2-dicarboxyethyl)-AMP => fumarate + AMP [RHEA:16853]
  (2S)-2-[5-amino-1-(5-phospho-beta-D-ribosyl)imidazole-4-carboxamido]succinate => 5-amino-1-(5-phospho-beta-D-ribosyl)imidazole-4-carboxamide + fumarate [RHEA:23920]

Sub-pathway: 5-formamido-1-(5-phospho-D-ribosyl)imidazole-4-carboxamide from 5-amino-1-(5-phospho-D-ribosyl)imidazole-4-carboxamide (formate route)
Step 1 of 1: 5-formaminoimidazole-4-carboxamide-1-(beta)-D-ribofuranosyl 5'-monophosphate synthetase, gene purP (MJ0136), UniProt Q57600, EC 6.3.4.23
  5-amino-1-(5-phospho-beta-D-ribosyl)imidazole-4-carboxamide + formate + ATP = 5-formamido-1-(5-phospho-D-ribosyl)imidazole-4-carboxamide + ADP + phosphate [RHEA:24836]
  Cofactors: Mg(2+), Mn(2+)
  Regulation: Inhibited by ADP.
  Function: Catalyzes the ATP- and formate-dependent formylation of 5-aminoimidazole-4-carboxamide-1-beta-d-ribofuranosyl 5'-monophosphate (AICAR) to 5-formaminoimidazole-4-carboxamide-1-beta-d-ribofuranosyl 5'-monophosphate (FAICAR) in the absence of folates.
  Evidence for the pathway: by sequence model

Sub-pathway: IMP from 5-formamido-1-(5-phospho-D-ribosyl)imidazole-4-carboxamide
Step 1 of 1: IMP cyclohydrolase, gene purO (MJ0626), UniProt Q58043, EC 3.5.4.10
  IMP + H2O = 5-formamido-1-(5-phospho-D-ribosyl)imidazole-4-carboxamide [RHEA:18445]
  Function: Catalyzes the cyclization of 5-formylamidoimidazole-4-carboxamide ribonucleotide to IMP.
